MNXR206096: reaction in the MetaNetX namespace

Reaction: Morphine-6-glucuronide (MNXM741082) [side 1] = Morphine-6-glucuronide (MNXM741082) [side 2]
Mass and charge balanced. Transport between compartments.
Compounds:
- Morphine-6-glucuronide (MNXM741082; chebi:80581), C23H27NO9, charge 0, SMILES CN1CC[C@]23C4=C5O[C@H]2[C@@H](O[C@@H]2O[C@H](C(=O)O)[C@@H](O)[C@H](O)[C@H]2O)C=C[C@H]3[C@H]1CC4=CC=C5O

The same reaction in each source database:
- VMH MRPHN_6GLCt: Morphine 6-Glucuronide [extracellular] => Morphine 6-Glucuronide [cytosol]
- VMH MRPHN_6GLCtex: Morphine 6-Glucuronide [extracellular] => Morphine 6-Glucuronide [periplasm]
